Relations of Homo sapiens LRFN1 in Comparative Toxicogenomics Database, through Pathway Commons
This database curates links between chemicals and genes. Its gene-to-gene pairs are inferred by rule, often only because both genes are linked to the same chemical, so the cited papers may not show a direct effect.

LRFN1 has its expression controlled by NOG [PMID 27188386].
LRFN1 is affected by 17beta-estradiol [PMID 31614463]; 2,2',4,4'-Tetrabromodiphenyl ether [PMID 23146750]; 3,3',4,4',5-pentachlorobiphenyl [PMID 23146750]; Licochalcone B [PMID 33647349]; N(alpha)-methyl-L-tryptophan [PMID 31054353]; N-Nitrosopyrrolidine [PMID 32234424]; O-methyleugenol [PMID 32234424]; aflatoxin B1 [PMID 32234424]; benzo[a]pyrene [PMID 27901495, 32234424]; bisphenol A [PMID 23146750, 25181051, 31601247]; cisplatin [PMID 27392435]; dorsomorphin [PMID 27188386]; entinostat [PMID 27188386]; ethylparaben [PMID 37690743]; fulvestrant [PMID 31601247]; hydralazine [PMID 17183730]; ozone [PMID 35430440]; propanal [PMID 26079696]; sunitinib [PMID 31533062]; urethane [PMID 28818685]; valproic acid [PMID 17183730, 23179753, 25979313, 26272509, 27188386, 28001369].